Organism: Homo sapiens
Category: Metabolite Pathway / Metabolic

## Description
Rose bengal I-131 is a drug that is not metabolized by the human body as determined by current research and biotransformer analysis. Rose bengal I-131 passes through the liver and is then excreted from the body mainly through the kidney.

## Proteins
Solute carrier organic anion transporter family member 1B1 (SLCO1B1, Q9Y6L6)

## Compounds and other labels in the diagram
Liver; Rose bengal

## References
PMID 29126136, PMID 10358072, PMID 10601278, PMID 10644574

Pathway: Rose bengal I-131 Drug Metabolism (SMP0130890, PW132558)